claramine
Mus musculus, Comparative Toxicogenomics Database, MeSH C000597478

Effects on cell and tissue processes:
- claramine results in decreased adult feeding behavior (PMID 25623533)
